Regulon: RutR regulon
Species: Roseobacter sp. MED193
Database: RegPrecise 3
Biological process: Pyrimidine utilization
Effector: Uracil
Regulator family: TetR
Regulator locus tag: MED193_05524
Regulog: RutR - Rhodobacterales
Regulator type: Transcription factor
Regulation mode: repressor
Size: 24 genes in 8 operons
Method: comparative genomics reconstruction; positions are relative to the first gene's start codon

Regulated operons:
Operon deoC-ald
  Site: ATTTGTCCAAAAGGTCAAAT at -105 (score 5.5)
  deoC (MED193_12973): Deoxyribose-phosphate aldolase (EC 4.1.2.4)
  ald (MED193_12978): Aldehyde dehydrogenase (EC 1.2.1.3)
Operon rutR
  Site: ATTTGACCAACTGGTCAAAC at -155 (score 6)
  rutR (MED193_05524): Transcriptional regulator RutR of pyrimidine catabolism, TetR family
Operon pytM-pytN-pytO-pytQ-codA
  Site: TTTTTACCCTTTGGACAAGA at 74 (score 5)
  pytM (MED193_17244): Predicted pyrimidine ABC transporter, substrate-binding protein
  pytN (MED193_17239): Predicted pyrimidine ABC transporter, ATP-binding protein
  pytO (MED193_17234): Predicted pyrimidine ABC transporter, permease protein 1
  pytQ (MED193_17229): Predicted pyrimidine ABC transporter, permease protein 2
  codA (MED193_17224): Cytosine deaminase (EC 3.5.4.1)
Operon upp
  Site: CTTTGACCATCAGATCAAAA at -97 (score 5.4)
  upp (MED193_06029): Uracil phosphoribosyltransferase (EC 2.4.2.9)
Operon pntD-OG2516_07987-pntA-pntB-pntC
  Site: TTCGCACCAAACGGTCAAAA at -154 (score 4.7)
  pntD (MED193_10378): Predicted nucleoside ABC transporter, substrate-binding protein
  OG2516_07987 (MED193_10383): Conserved hypothetical protein
  pntA (MED193_10388): Predicted nucleoside ABC transporter, ATP-binding protein
  pntB (MED193_10393): Predicted nucleoside ABC transporter, permease protein 1
  pntC (MED193_10398): Predicted nucleoside ABC transporter, permease protein 2
Operon pydX-pydA
  Site: ATTTTACCAGTTGATAAAAA at -74 (score 6.1)
  pydX (MED193_05534): Pyridine nucleotide-disulphide oxidoreductase associated with reductive pyrimidine catabolism
  pydA (MED193_05529): Dihydropyrimidine dehydrogenase [NADP+] (EC 1.3.1.2)
Operon pydC-pydB-pytA-MED193_05504-pytB-MED193_05494-pytC
  Site: GTTTGACCAGTTGGTCAAAT at -119 (score 6.1)
  pydC (MED193_05519): Beta-ureidopropionase (EC 3.5.1.6)
  pydB (MED193_05514): phenylhydantoinase
  pytA (MED193_05509): Pyrimidine ABC transporter, ATP-binding protein
  MED193_05504: Hypothetical protein
  pytB (MED193_05499): Pyrimidine ABC transporter, permease protein 1
  MED193_05494: Hypothetical protein
  pytC (MED193_05489): Pyrimidine ABC transporter, permease protein 2
Operon pytD
  Site: ATTTGATCGAAGGGTCAAAT at -60 (score 5.1)
  pytD (MED193_05484): Pyrimidine ABC transporter, substrate-binding protein
